Reaction: NADH + H(+) + 3-hydroxybenzaldehyde = 3-hydroxybenzyl alcohol + NAD(+)
Mass and charge balanced.
Compounds:
- NADH (MNXM10; chebi:57945), C21H27N7O14P2, charge -2, SMILES NC(=O)C1=CN([C@@H]2O[C@H](COP(=O)([O-])OP(=O)([O-])OC[C@H]3O[C@@H](N4C=NC5=C4N=CN=C5N)[C@H](O)[C@@H]3O)[C@@H](O)[C@H]2O)C=CC1
- H(+) (MNXM1; mnx:PROTON), H, charge 1, SMILES [H+]
- 3-hydroxybenzaldehyde (MNXM2483; chebi:16207), C7H6O2, charge 0, SMILES O=CC1=CC(O)=CC=C1
- 3-hydroxybenzyl alcohol (MNXM2785; chebi:17069), C7H8O2, charge 0, SMILES OCC1=CC(O)=CC=C1
- NAD(+) (MNXM8; chebi:57540), C21H26N7O14P2, charge -1, SMILES NC(=O)C1=CC=C[N+]([C@@H]2O[C@H](COP(=O)([O-])OP(=O)([O-])OC[C@H]3O[C@@H](N4C=NC5=C4N=CN=C5N)[C@H](O)[C@@H]3O)[C@@H](O)[C@H]2O)=C1

The same reaction in each source database:
- MetaCyc: 3-hydroxybenzyl alcohol + NAD+ => 3-hydroxybenzaldehyde + NADH + H+
- ModelSEED: NAD + 3-Hydroxybenzyl alcohol = NADH + H+ + 3-Hydroxybenzaldehyde

Names: 3-hydroxybenzyl-alcohol dehydrogenase (NAD+); Aryl-alcohol dehydrogenase; BENZYL-ALCOHOL-DEHYDROGENASE-RXN.c; rxn198_r; rxn198_p; aryl-alcohol dehydrogenase
EC numbers: 1.1.1.-; 1.1.1.90 (aryl-alcohol dehydrogenase)
Source identifiers: MetaCyc BENZYL-ALCOHOL-DEHYDROGENASE-RXN, ModelSEED rxn19227, ModelSEED rxn32160, ModelSEED rxn32161
MetaNetX MNXR115733
